MNXR175960: RXN-11200.c

Reaction: DIPEPTIDES (MNXM511494) = a small peptide (MNXM7772)
Not balanced or not checked.
Compounds:
- DIPEPTIDES (MNXM511494; seedM:cpd26871), C4H6N2O3*2, charge 0, SMILES [*]C([NH3+])C(=O)NC([*])C(=O)[O-]
- a small peptide (MNXM7772; metacycM:Small-peptides)

The same reaction in each source database:
- ModelSEED rxn21489 (RXN-11200.c): Small-peptides = DIPEPTIDES
